7-ketocholesterol
Homo sapiens, Comparative Toxicogenomics Database, MeSH C003001

7-ketocholesterol results in increased expression of protein:
- CCL2, CCL3, CCL4, CCL5, CSF2, CSF3, CXCL10, CXCL8, IL10, MMP2, MMP9, NFKB1, RELA, TNF, VEGFA (PMID 24895526)
- ICAM1, VCAM1 (PMID 15720832)
- IL6 (PMID 18515973)

7-ketocholesterol results in increased expression of mRNA:
- ICAM1, VCAM1 (PMID 15720832)
- HMGCR (PMID 23454145)
- NOS2 (PMID 12085989)

7-ketocholesterol results in decreased expression of mRNA:
- ABCG5 (PMID 23454145)
- IL10 (PMID 24727230)

7-ketocholesterol results in increased activity of protein:
- CASP3 (PMID 12450566)
- CASP7 (PMID 24650663)

7-ketocholesterol results in increased phosphorylation of protein:
- MAPK1, MAPK3 (PMID 15955068)

7-ketocholesterol affects the localization of protein:
- BCL2L11 (PMID 15955068)

7-ketocholesterol results in increased secretion of protein:
- CXCL8 (PMID 23454145)

7-ketocholesterol results in decreased expression of protein:
- CYP1A1 (PMID 11042205)

7-ketocholesterol results in decreased activity of protein:
- HMGCR (PMID 7751816)

7-ketocholesterol results in decreased expression of:
- NPC1L1 (PMID 23454145)

Interactions in context:
- [7-ketocholesterol co-treated with KNG1 protein modified form] results in decreased expression of ABCG5 mRNA (PMID 23454145)
- [7-ketocholesterol co-treated with Oligomycins] results in decreased expression of ABCG5 mRNA (PMID 23454145)
- [7-ketocholesterol co-treated with Rotenone] results in decreased expression of ABCG5 mRNA (PMID 23454145)
- [7-ketocholesterol co-treated with Oligomycins] results in decreased expression of ABCG8 mRNA (PMID 23454145)
- [7-ketocholesterol co-treated with Rotenone] results in decreased expression of ABCG8 mRNA (PMID 23454145)
- [7-ketocholesterol co-treated with KNG1 protein modified form] results in decreased expression of ACAT1 mRNA (PMID 23454145)
- [7-ketocholesterol co-treated with Rotenone] results in decreased expression of ACAT1 mRNA (PMID 23454145)
- 7-ketocholesterol inhibits the reaction [AHR protein binds to CYP1A1 enhancer] (PMID 11042205)
- 7-ketocholesterol inhibits the reaction [Tetrachlorodibenzodioxin binds to AHR protein] (PMID 11042205)
- 7-ketocholesterol inhibits the reaction [Tetrachlorodibenzodioxin promotes the reaction [AHR protein binds to CYP1A1 enhancer]] (PMID 11042205)
- 7-ketocholesterol inhibits the reaction [Tetrachlorodibenzodioxin results in increased expression of AHR mRNA] (PMID 16480812)
- 6-hydroxy-2,5,7,8-tetramethylchroman-2-carboxylic acid inhibits the reaction [7-ketocholesterol results in increased activity of CASP3 protein] (PMID 25845326)
- Acetylcysteine inhibits the reaction [7-ketocholesterol results in increased activity of CASP3 protein] (PMID 25845326)
- alpha-Tocopherol inhibits the reaction [7-ketocholesterol results in increased activity of CASP3 protein] (PMID 12450566)
- BAY 11-7085 inhibits the reaction [7-ketocholesterol results in increased activity of CASP3 protein] (PMID 25845326)
- beta-Tocopherol affects the reaction [7-ketocholesterol results in increased activity of CASP3 protein] (PMID 12450566)
- quercetin 3-O-beta-(2''-galloyl)-rhamnopyranoside inhibits the reaction [7-ketocholesterol results in increased activity of CASP3 protein] (PMID 25845326)
- Serotonin inhibits the reaction [7-ketocholesterol results in increased activity of CASP3 protein] (PMID 24650663)
- Serotonin inhibits the reaction [7-ketocholesterol results in increased activity of CASP7 protein] (PMID 24650663)
- Resveratrol inhibits the reaction [7-ketocholesterol results in increased expression of CCL2 protein] (PMID 24895526)
- Resveratrol inhibits the reaction [7-ketocholesterol results in increased expression of CCL3 protein] (PMID 24895526)
- Resveratrol inhibits the reaction [7-ketocholesterol results in increased expression of CCL4 protein] (PMID 24895526)
- Resveratrol inhibits the reaction [7-ketocholesterol results in increased expression of CCL5 protein] (PMID 24895526)
- Resveratrol inhibits the reaction [7-ketocholesterol results in increased expression of CSF2 protein] (PMID 24895526)
- Resveratrol inhibits the reaction [7-ketocholesterol results in increased expression of CSF3 protein] (PMID 24895526)
- Resveratrol inhibits the reaction [7-ketocholesterol results in increased expression of CXCL8 protein] (PMID 24895526)
- 7-ketocholesterol inhibits the reaction [9,10-Dimethyl-1,2-benzanthracene results in increased expression of CYP1A1 protein] (PMID 11042205)
- 7-ketocholesterol inhibits the reaction [Tetrachlorodibenzodioxin results in increased expression of CYP1A1 protein] (PMID 11042205)
- CYP27A1 protein results in increased metabolism of 7-ketocholesterol (PMID 10869358)
- [7-ketocholesterol co-treated with KNG1 protein modified form] results in decreased expression of HMGCR mRNA (PMID 23454145)
- [7-ketocholesterol co-treated with Oligomycins] results in decreased expression of HMGCR mRNA (PMID 23454145)
- [7-ketocholesterol co-treated with Rotenone] results in decreased expression of HMGCR mRNA (PMID 23454145)
- Resveratrol promotes the reaction [7-ketocholesterol results in increased expression of IL10 protein] (PMID 24895526)
- [Resveratrol co-treated with 7-ketocholesterol] results in increased expression of IL1RN protein (PMID 24895526)
- 7-ketocholesterol results in decreased degradation of and results in increased expression of IL6 mRNA (PMID 18515973)
- pyrazolanthrone inhibits the reaction [7-ketocholesterol results in increased expression of IL6 mRNA] (PMID 18515973)
- Resveratrol inhibits the reaction [7-ketocholesterol results in increased expression of IL6 protein] (PMID 24895526)
- SB 203580 inhibits the reaction [7-ketocholesterol results in increased expression of IL6 mRNA] (PMID 18515973)
- U 0126 inhibits the reaction [7-ketocholesterol results in increased phosphorylation of MAPK1 protein] (PMID 15955068)
- U 0126 inhibits the reaction [7-ketocholesterol results in increased phosphorylation of MAPK3 protein] (PMID 15955068)
- Resveratrol inhibits the reaction [7-ketocholesterol results in increased expression of MMP2 protein] (PMID 24895526)
- Resveratrol inhibits the reaction [7-ketocholesterol results in increased expression of MMP9 protein] (PMID 24895526)
- Resveratrol inhibits the reaction [7-ketocholesterol results in increased expression of NFKB1 protein] (PMID 24895526)
- 7-ketocholesterol inhibits the reaction [Methylcholanthrene results in increased expression of PON1 mRNA] (PMID 15169886)
- 7-ketocholesterol inhibits the reaction [Quercetin results in increased expression of PON1 mRNA] (PMID 15169886)
- 7-ketocholesterol inhibits the reaction [Resveratrol results in increased expression of PON1 mRNA] (PMID 15458977)
- 7-ketocholesterol results in increased phosphorylation of and results in increased activity of PTK2B protein (PMID 15955068)
- Resveratrol inhibits the reaction [7-ketocholesterol results in increased expression of RELA protein] (PMID 24895526)
- 7-ketocholesterol inhibits the reaction [Tetrachlorodibenzodioxin results in increased expression of TGM2 mRNA] (PMID 16480812)
- Resveratrol inhibits the reaction [7-ketocholesterol results in increased expression of TNF protein] (PMID 24895526)
- Resveratrol inhibits the reaction [7-ketocholesterol results in increased expression of VEGFA protein] (PMID 24895526)

Effects on cell and tissue processes:
- 7-ketocholesterol results in increased activation of cysteine-type endopeptidase activity involved in apoptotic process, in Muscle, Smooth, Vascular, Cells, Cultured (PMID 24650663)
- Serotonin inhibits the reaction [7-ketocholesterol results in increased activation of cysteine-type endopeptidase activity involved in apoptotic process], in Muscle, Smooth, Vascular, Cells, Cultured (PMID 24650663)
- 7-ketocholesterol results in increased apoptotic DNA fragmentation, in Umbilical Veins, Endothelium, Cells, Cultured (PMID 12450566)
- 7-ketocholesterol results in increased apoptotic process, in Umbilical Veins, Endothelium, Cells, Cultured (PMID 12450566)
- 7-ketocholesterol results in increased apoptotic process, in Monocytes, U937 Cells (PMID 10754270)
- 7-ketocholesterol results in increased apoptotic process, in Urinary Bladder, Cell Line (PMID 25845326)
- Acetylcysteine inhibits the reaction [7-ketocholesterol results in increased apoptotic process], in Monocytes, U937 Cells (PMID 10754270)
- alpha-Tocopherol inhibits the reaction [7-ketocholesterol results in increased apoptotic process], in Umbilical Veins, Endothelium, Cells, Cultured (PMID 12450566)
- ebselen inhibits the reaction [7-ketocholesterol results in increased apoptotic process], in Umbilical Veins, Endothelium, Cells, Cultured (PMID 12450566)
- Glutathione inhibits the reaction [7-ketocholesterol results in increased apoptotic process], in Monocytes, U937 Cells (PMID 10754270)
- tetrakis(N-methyl-4-pyridiniumyl)porphine manganese(III) complex inhibits the reaction [7-ketocholesterol results in increased apoptotic process], in Umbilical Veins, Endothelium, Cells, Cultured (PMID 12450566)
- Vitamin E inhibits the reaction [7-ketocholesterol results in increased apoptotic process], in Monocytes, U937 Cells (PMID 10754270)
- 7-ketocholesterol results in increased cell death, in Bone Marrow, Cell Line, Tumor (PMID 25845326)
- quercetin 3-O-beta-(2''-galloyl)-rhamnopyranoside inhibits the reaction [7-ketocholesterol results in increased cell death], in Bone Marrow, Cell Line, Tumor (PMID 25845326)
- [Ribavirin affects cholesterol metabolic process] which results in decreased abundance of 7-ketocholesterol, in Lung, Cell Line, Tumor (PMID 36529159)
- [Oligomycins co-treated with 7-ketocholesterol] affects negative regulation of mitochondrial membrane potential, in Caco-2 Cells (PMID 23454145)
- [Rotenone co-treated with 7-ketocholesterol] affects negative regulation of mitochondrial membrane potential, in Caco-2 Cells (PMID 23454145)
- 7-ketocholesterol affects positive regulation of inflammatory response, in Caco-2 Cells (PMID 23454145)
- 7-ketocholesterol affects positive regulation of interleukin-8 production, in Caco-2 Cells (PMID 23454145)
- 7-ketocholesterol results in increased reactive oxygen species biosynthetic process, in Urinary Bladder, Cell Line (PMID 25845326)
- 7-ketocholesterol results in decreased regulation of mitochondrial membrane potential, in Monocytes, U937 Cells (PMID 10754270)
- Acetylcysteine inhibits the reaction [7-ketocholesterol results in decreased regulation of mitochondrial membrane potential], in Monocytes, U937 Cells (PMID 10754270)
- Glutathione inhibits the reaction [7-ketocholesterol results in decreased regulation of mitochondrial membrane potential], in Monocytes, U937 Cells (PMID 10754270)
- Vitamin E inhibits the reaction [7-ketocholesterol results in decreased regulation of mitochondrial membrane potential], in Monocytes, U937 Cells (PMID 10754270)
